A KEGG ortholog group

Functional classification:
- KEGG Orthology (KO) > Brite Hierarchies > Protein families: signaling and cellular processes > G protein-coupled receptors
- G protein-coupled receptors > Rhodopsin family > Peptide > Gonadotropin-releasing hormone (GnRH)
- G protein-coupled receptors > Rhodopsin family > Others > Super conserved receptor expressed in brain (SREB)

Name of this ortholog: super conserved receptor expressed in brain 3
KEGG ortholog K04300
Symbol: SREB3, GPR173

Genes in model organisms:
- Homo sapiens (human): GPR173
- Mus musculus (house mouse): Gpr173
- Rattus norvegicus (rat): Gpr173
- Danio rerio (zebrafish): gpr173

Cross-references:
- GO: 0004968

References:
- Matsumoto M et al. An evolutionarily conserved G-protein coupled receptor family, SREB, expressed in the central nervous system. Biochem Biophys Res Commun 272:576-82 (2000) doi:10.1006/bbrc.2000.2829
